Reaction catalysed:
- Eliminative cleavage of (1->4)-alpha-D-galacturonan to give oligosaccharides with 4-deoxy-alpha-D-galact-4-enuronosyl groups at their non-reducing ends
Cofactors recorded on its proteins: Ca(2+) (113)
Pathways recorded on its proteins:
- Glycan metabolism; pectin degradation; 2-dehydro-3-deoxy-D-gluconate from pectin (69)
- Glycan metabolism; pectin degradation (2)

Swiss-Prot proteins (115 in 41 organisms):
- Ambrosia artemisiifolia (Common ragweed): P27760, P27761, P28744, P27762, P27759
- Arabidopsis thaliana (Mouse-ear cress): At3g24670 (Q9LJ42), At3g27400 (Q9LTZ0), At3g53190 (Q9SCP2), PMR6 (Q93Z04), At4g13210 (Q9SVQ6), At4g13710 (Q944R1), At4g22080 (O65456), At4g22090 (O65457), At4g24780 (Q9C5M8), At5g15110 (Q9LFP5), At1g04680 (Q940Q1), At5g48900 (Q93WF1), At5g55720 (Q9FM66), At5g63180 (Q93Z25), At1g11920 (O65388), AT59 (Q9M9S2), At1g30350 (Q9C8G4), At1g67750 (Q9FXD8), At2g02720 (O64510), At3g01270 (Q9SRH4), At3g07010 (Q9M8Z8), At3g24230 (Q9LRM5)
- Aspergillus clavatus (strain ATCC 1007 / CBS 513.65 / DSM 816 / NCTC 3887 / NRRL 1 / QM 1276 / 107): plyE (A1C4B8)
- Aspergillus fischeri (strain ATCC 1020 / DSM 3700 / CBS 544.65 / FGSC A1164 / JCM 1740 / NRRL 181 / WB 181) (Neosartorya fischeri): plyA (A1CYB8), plyC (A1DPF0), plyD (A1DCY5), plyE (A1DBJ7), plyF (A1D5E3)
- Aspergillus flavus (strain ATCC 200026 / FGSC A1120 / IAM 13836 / NRRL 3357 / JCM 12722 / SRRC 167): plyA (B8NE46), plyB (B8NBC2), plyC (B8NQQ7), plyE (B8NX10), plyF (B8NJZ7)
- Aspergillus fumigatus (strain ATCC MYA-4609 / CBS 101355 / FGSC A1100 / Af293) (Neosartorya fumigata): plyA (Q4WIT0), plyC (Q4WL88), plyD (Q4WGV9), plyE (Q4WC29), plyF (Q4WKV8)
- Aspergillus fumigatus (strain CBS 144.89 / FGSC A1163 / CEA10) (Neosartorya fumigata): plyA (B0XT32), plyC (B0XMA2), plyD (B0YB89), plyE (B0Y9M8), plyF (B0Y953)
- Aspergillus nidulans (strain FGSC A4 / ATCC 38163 / CBS 112.46 / NRRL 194 / M139) (Emericella nidulans): plyA (Q5AVN4), plyB (Q00645), plyC (Q5B297), plyD (Q5BA88), plyE (Q5B7Z3), plyF (Q5B024), plyG (Q5AY82), plyH (Q5ATC7), PEL9 (Q5BA93)
- Aspergillus niger: plyA (Q9C2Z0)
- Aspergillus niger (strain ATCC MYA-4892 / CBS 513.88 / FGSC A1513): plyA (A2QV36)
- Aspergillus oryzae (strain ATCC 42149 / RIB 40) (Yellow koji mold): plyA (Q2U8R6), plyB (Q2TZY0), plyC (Q2UB83), plyE (Q2TW49)
- Aspergillus terreus (strain NIH 2624 / FGSC A1156): plyB (Q0CBV0), plyC (Q0CLG7), plyD (Q0CJ49), plyF (Q0CCF8), plyG (Q0CJ20)
- Bacillus licheniformis (strain ATCC 14580 / DSM 13 / JCM 2505 / CCUG 7422 / NBRC 12200 / NCIMB 9375 / NCTC 10341 / NRRL NRS-1264 / Gibson 46): pelC (Q65EF5)
- Bacillus subtilis (strain 168): pelC (O34310), pel (P39116)
- Chamaecyparis obtusa (Hinoki false-cypress) (Retinospora obtusa): Q96385
- Colletotrichum gloeosporioides (Anthracnose fungus) (Glomerella cingulata): PLB (O59939)
- Cryptomeria japonica (Japanese cedar) (Cupressus japonica): P18632
- Dickeya chrysanthemi (Pectobacterium chrysanthemi) (Erwinia chrysanthemi): pelA (P0C1A2), pelB (P04959), pelC (P11073), pelD (P18209), pelE (P04960), pelE (P0C1A4), pelL (P0C1A6)
- Dickeya dadantii (strain 3937) (Erwinia chrysanthemi (strain 3937)): pelA (P0C1A3), pelE (P0C1A5), pelL (P0C1A7)
- Hesperocyparis arizonica (Arizona cypress) (Cupressus arizonica): Q9SCG9
- Juniperus ashei (Ozark white cedar): P81294
- Juniperus virginiana (Eastern redcedar) (Sabina virginiana): Q9LLT1
- Lilium longiflorum (Trumpet lily): P40973
- Nicotiana tabacum (Common tobacco): P40972
- Paenibacillus amylolyticus: pelA (D3JTC1), pelB (D3JTC2)
- Paenibacillus barcinonensis: pelA (Q9X6Z2)
- Paenibacillus polymyxa (strain SC2) (Bacillus polymyxa): pel9A (E3E7F9)
- Pectobacterium atrosepticum (strain SCRI 1043 / ATCC BAA-672) (Erwinia carotovora subsp. atroseptica): pel1 (Q6CZT4), pel2 (Q6CZT3), pel3 (Q6CZT2)
- Pectobacterium carotovorum (Erwinia carotovora): pel1 (P0C1C0), pel2 (P0C1C1), pel3 (P0C1C2), PEL X (P16530)
- Pectobacterium carotovorum subsp. carotovorum (Erwinia carotovora subsp. carotovora): pel3 (P0C1C3), pelB (P14005)
- Pseudomonas amygdali pv. lachrymans (Pseudomonas syringae pv. lachrymans): pelP (P72242)
- Pseudomonas fluorescens: pel (Q59671)
- Pseudomonas marginalis (Pseudomonas panacis): pel (Q51915)
- Pseudomonas viridiflava (Phytomonas viridiflava): pel (Q60140)
- Sclerotinia sclerotiorum (strain ATCC 18683 / 1980 / Ss-1) (White mold) (Whetzelinia sclerotiorum): PL1 (A7E4L6)
- Solanum lycopersicum (Tomato) (Lycopersicon esculentum): P18 (P24396), LAT56 (P15721), LAT59 (P15722)
- Thermoclostridium stercorarium (Clostridium stercorarium): pel9A (Q76EC9)
- Verticillium dahliae (strain VdLs.17 / ATCC MYA-4575 / FGSC 10137) (Verticillium wilt): PEL1 (G2X8L4)
- Xanthomonas campestris pv. malvacearum: Q56806
- Yersinia pseudotuberculosis serotype I (strain IP32953): pelY (P11278)
- Zinnia elegans (Garden zinnia) (Zinnia violacea): O24554

This is EC 4.2.2.2, pectate lyase.
Other names: alpha-1,4-D-endopolygalacturonic acid lyase; endo-alpha-1,4-polygalacturonic acid lyase; endogalacturonate transeliminase; endopectin methyltranseliminase; pectate transeliminase; pectic acid lyase; pectic acid transeliminase; pectic lyase; pectin trans-eliminase; PGA lyase; polygalacturonate lyase; polygalacturonic acid lyase; polygalacturonic acid trans-eliminase; polygalacturonic transeliminase; PPase-N
Class: Lyases (EC 4.-.-.-) > Carbon-oxygen lyases (EC 4.2.-.-) > Acting on polysaccharides (EC 4.2.2.-)
Comments:
- Favors pectate, the anion, over pectin, the methyl ester (which is the preferred substrate of EC 4.2.2.10).
- Formerly EC 4.2.99.3.
